Organism: Mus musculus

Receptors in cell-cell communication lists:
- Tnfrsf21 (Tumor necrosis factor receptor superfamily member 21): listed by Baccin 2020, Cain 2020, CellChatDB v2, CellTalkDB, Ding 2016, LIANA mouse consensus, NicheNet v1, OmniPath ligrecextra, Skelly 2018; [this ligand] signalling; cell-cell contact; predicted; membrane ligand; curators' verdict: incorrect; PMID 33075465, 25838500, 19225519
- Cd74 (H-2 class II histocompatibility antigen gamma chain): listed by Baccin 2020, Cain 2020, CellChatDB v2, CellTalkDB, ConnectomeDB2025, LIANA mouse consensus, OmniPath ligrecextra, Skelly 2018; [this ligand] signalling; cell-cell contact; membrane ligand; curators' verdict: incorrect; PMID 19849849, 26227349, 39351084, 21832049
- Fpr2 (Formyl peptide receptor 2): listed by Baccin 2020, Cain 2020, CellTalkDB, ConnectomeDB2025, Ding 2016, LIANA mouse consensus, NicheNet v1, OmniPath ligrecextra; inferred from the human pair; stimulation; secreted ligand; curators' verdict: incorrect; PMID 11316806, 11160457, 35365641
- Gpc1 (Glypican-1): listed by Baccin 2020, Cain 2020, ConnectomeDB2025, LIANA mouse consensus, NicheNet v1, OmniPath ligrecextra, Skelly 2018; inferred from the human pair; predicted; membrane ligand; curators' verdict: incorrect; PMID 15084524
- Lrp1 (Prolow-density lipoprotein receptor-related protein 1): listed by Baccin 2020, Cain 2020, CellTalkDB, ConnectomeDB2025, LIANA mouse consensus, NicheNet v1, Skelly 2018; inferred from the human pair; predicted; membrane ligand; curators' verdict: incorrect; PMID 28496400, 31004319, 28275161, 12212791, 7543026
- Ncstn (Nicastrin): listed by Baccin 2020, Cain 2020, CellTalkDB, LIANA mouse consensus, NicheNet v1, OmniPath ligrecextra, Skelly 2018; predicted; membrane ligand; curators' verdict: incorrect; PMID 10993067, 12011466, 30630874
- Ngfr (Tumor necrosis factor receptor superfamily member 16): listed by Cain 2020, CellTalkDB, Ding 2016, LIANA mouse consensus, NicheNet v1, OmniPath ligrecextra, Skelly 2018; predicted; PMID 25917367, 19334058, 11756426, 19710315, 19225519, 24224055
- Cav1 (Caveolin-1): listed by Baccin 2020, Cain 2020, CellTalkDB, OmniPath ligrecextra, Skelly 2018; membrane ligand; curators' verdict: incorrect; PMID 9553108, 16189514
- Adra2a (Alpha-2A adrenergic receptor): listed by CellTalkDB, ConnectomeDB2025, LIANA mouse consensus, OmniPath ligrecextra; PMID 28646018, 32196115
- Dcc (Netrin receptor DCC): listed by CellTalkDB, ConnectomeDB2025, LIANA mouse consensus; inferred from the human pair; PMID 22782894
- Lrp10 (Low-density lipoprotein receptor-related protein 10): listed by CellTalkDB, ConnectomeDB2025, LIANA mouse consensus; inferred from the human pair; PMID 22734645
- Lrp2 (Low-density lipoprotein receptor-related protein 2): listed by CellTalkDB, ConnectomeDB2025, NicheNet v1; predicted; PMID 20637285
- Lrp6 (Low-density lipoprotein receptor-related protein 6): listed by CellTalkDB, ConnectomeDB2025, LIANA mouse consensus; PMID 30232325
- Mtnr1a (Melatonin receptor type 1A): listed by LIANA mouse consensus, NicheNet v1, OmniPath ligrecextra; predicted; PMID 32196115
- Notch1 (Neurogenic locus notch homolog protein 1): listed by CellTalkDB, ConnectomeDB2025, NicheNet v1; inferred from the human pair; predicted; PMID 16515557, 16118793
- Notch2 (Neurogenic locus notch homolog protein 2): listed by CellTalkDB, ConnectomeDB2025, LIANA mouse consensus; inferred from the human pair; PMID 16515557, 16118793
- Slc45a3 (Solute carrier family 45 member 3): listed by Cain 2020, OmniPath ligrecextra, Skelly 2018
- Sorl1 (Sortilin-related receptor): listed by CellChatDB v2, CellTalkDB, NicheNet v1; [this ligand] signalling; cell-cell contact; predicted; PMID 24523320, 24833601, 16174740, 16489755, 28799085, 16407538, 23813966
- Ager (Advanced glycation end product-specific receptor): listed by ConnectomeDB2025, LIANA mouse consensus; inferred from the human pair; PMID 8751438
- Aplp1 (Amyloid beta precursor like protein 1): listed by ConnectomeDB2025, LIANA mouse consensus; inferred from the human pair; PMID 19126676
- Aplp2 (Amyloid beta precursor like protein 2): listed by ConnectomeDB2025, LIANA mouse consensus; inferred from the human pair; PMID 19126676
- Lrp4 (Low-density lipoprotein receptor-related protein 4): listed by CellTalkDB, ConnectomeDB2025; PMID 23986861
- Trpc6 (Short transient receptor potential channel 6): listed by CellTalkDB, ConnectomeDB2025; PMID 26581893
- Tspan12 (Tetraspanin-12): listed by CellTalkDB, LIANA mouse consensus; PMID 28066176
- Tspan15 (Tetraspanin-15): listed by CellTalkDB, LIANA mouse consensus; PMID 28066176
- Vldlr (Very low-density lipoprotein receptor): listed by CellTalkDB, LIANA mouse consensus; PMID 22429478
- A0A0R4J0I9: listed by OmniPath ligrecextra; PMID 12212791, 7543026
- Ache (Acetylcholinesterase): listed by Ding 2016
- Ackr2 (Atypical chemokine receptor 2): listed by NicheNet v1; predicted
- Ackr3 (Atypical chemokine receptor 3): listed by NicheNet v1; predicted
- Adam17 (Disintegrin and metalloproteinase domain-containing protein 17): listed by Ding 2016
- Agtr1a (Type-1 angiotensin II receptor A): listed by NicheNet v1; predicted
- Agtr2 (Type-2 angiotensin II receptor): listed by NicheNet v1; predicted
- Alox5 (Polyunsaturated fatty acid 5-lipoxygenase): listed by NicheNet v1; predicted
- Aplnr (Apelin receptor): listed by NicheNet v1; predicted
- Avpr1a (Vasopressin V1a receptor): listed by NicheNet v1; predicted
- Avpr1b (Vasopressin V1b receptor): listed by NicheNet v1; predicted
- Bdkrb1 (B1 bradykinin receptor): listed by NicheNet v1; predicted
- Bdkrb2 (B2 bradykinin receptor): listed by NicheNet v1; predicted
- Bmpr1b (Bone morphogenetic protein receptor type-1B): listed by NicheNet v1; predicted
- C3ar1 (C3a anaphylatoxin chemotactic receptor): listed by NicheNet v1; predicted
- C5ar1 (C5a anaphylatoxin chemotactic receptor 1): listed by NicheNet v1; predicted
- Casr (Extracellular calcium-sensing receptor): listed by CellTalkDB; PMID 28455519, 31719824
- Cckar (Cholecystokinin receptor type A): listed by NicheNet v1; predicted
- Cckbr (Gastrin/cholecystokinin type B receptor): listed by NicheNet v1; predicted
- Ccr1 (C-C chemokine receptor type 1): listed by NicheNet v1; predicted
- Ccr10 (C-C chemokine receptor type 10): listed by NicheNet v1; predicted
- Ccr2 (C-C chemokine receptor type 2): listed by NicheNet v1; predicted
- Ccr3 (Probable C-C chemokine receptor type 3): listed by NicheNet v1; predicted
- Ccr4 (C-C chemokine receptor type 4): listed by NicheNet v1; predicted
- Ccr5 (C-C chemokine receptor type 5): listed by NicheNet v1; predicted
- Ccr6 (C-C chemokine receptor type 6): listed by NicheNet v1; predicted
- Ccr7 (C-C chemokine receptor type 7): listed by NicheNet v1; predicted
- Ccr8 (C-C chemokine receptor type 8): listed by NicheNet v1; predicted
- Ccr9 (C-C chemokine receptor type 9): listed by NicheNet v1; predicted
- Cd36 (Platelet glycoprotein 4): listed by NicheNet v1; predicted
- Cd47 (Leukocyte surface antigen CD47): listed by CellTalkDB; PMID 21203512
- Cntfr (Ciliary neurotrophic factor receptor subunit alpha): listed by NicheNet v1; predicted
- Cntn1 (Contactin-1): listed by NicheNet v1; predicted
- Cntn3 (Contactin-3): listed by ConnectomeDB2025; PMID 31318883, 34958801
- Cntn4 (Contactin-4): listed by ConnectomeDB2025; PMID 31318883, 34958801
- Cntn5 (Contactin-5): listed by ConnectomeDB2025; PMID 34958801
- Crhr2 (Corticotropin-releasing hormone receptor 2): listed by NicheNet v1; predicted
- Ctsd (Cathepsin D): listed by Ding 2016
- Cxcr1 (C-X-C chemokine receptor type 1): listed by NicheNet v1; predicted
- Cxcr2 (C-X-C chemokine receptor type 2): listed by NicheNet v1; predicted
- Cxcr3 (C-X-C chemokine receptor type 3): listed by NicheNet v1; predicted
- Cxcr4 (C-X-C chemokine receptor type 4): listed by NicheNet v1; predicted
- Cxcr5 (C-X-C chemokine receptor type 5): listed by NicheNet v1; predicted
- Cxcr6 (C-X-C chemokine receptor type 6): listed by NicheNet v1; predicted
- Drd3 (Dopamine receptor D3): listed by CellTalkDB; PMID 16524466
- Ednra (Endothelin-1 receptor): listed by NicheNet v1; predicted
- Ednrb (Endothelin receptor type B): listed by NicheNet v1; predicted
- Egfr (Epidermal growth factor receptor): listed by NicheNet v1; predicted
- Epha2 (Ephrin type-A receptor 2): listed by NicheNet v1; predicted
- Ephb4 (Ephrin type-B receptor 4): listed by NicheNet v1; predicted
- F2r (Proteinase-activated receptor 1): listed by NicheNet v1; predicted
- F2rl1 (Proteinase-activated receptor 2): listed by NicheNet v1; predicted
- F2rl2 (Proteinase-activated receptor 3): listed by NicheNet v1; predicted
- F2rl3 (Proteinase-activated receptor 4): listed by NicheNet v1; predicted
- Fgfr2 (Fibroblast growth factor receptor 2): listed by NicheNet v1; predicted
- Fpr-s1 (Formyl peptide receptor-related sequence 1): listed by OmniPath ligrecextra; stimulation; PMID 35365641, 11160457, 11316806
- Fpr1 (N-formyl peptide receptor 1): listed by NicheNet v1; predicted
- G5E8D5: listed by OmniPath ligrecextra; PMID 32196115
- Galr1 (Galanin receptor type 1): listed by NicheNet v1; predicted
- Galr2 (Galanin receptor type 2): listed by NicheNet v1; predicted
- Galr3 (Galanin receptor type 3): listed by NicheNet v1; predicted
- Gcgr (Glucagon receptor): listed by NicheNet v1; predicted
- Ghsr (Growth hormone secretagogue receptor type 1): listed by NicheNet v1; predicted
- Gnrhr (Gonadotropin-releasing hormone receptor): listed by NicheNet v1; predicted
- Gpr3 (G protein-coupled receptor 3): listed by CellTalkDB; PMID 24069330
- Grm4 (Metabotropic glutamate receptor 4): listed by NicheNet v1; predicted
- Grm7 (Metabotropic glutamate receptor 7): listed by LIANA mouse consensus
- Grpr (Gastrin-releasing peptide receptor): listed by NicheNet v1; predicted
- Hcrtr1 (Orexin/Hypocretin receptor type 1): listed by NicheNet v1; predicted
- Hcrtr2 (Orexin receptor type 2): listed by NicheNet v1; predicted
- Hrh1 (Histamine H1 receptor): listed by NicheNet v1; predicted
- Hrh3 (Histamine H3 receptor): listed by NicheNet v1; predicted
- Hrh4 (Histamine H4 receptor): listed by NicheNet v1; predicted
- Htr1a (5-hydroxytryptamine receptor 1A): listed by NicheNet v1; predicted
- Htr1b (5-hydroxytryptamine receptor 1B): listed by NicheNet v1; predicted
- Htr1d (5-hydroxytryptamine receptor 1D): listed by NicheNet v1; predicted
- Htr1f (5-hydroxytryptamine receptor 1F): listed by NicheNet v1; predicted
- Htr2a (5-hydroxytryptamine receptor 2A): listed by NicheNet v1; predicted
- Htr2b (5-hydroxytryptamine receptor 2B): listed by NicheNet v1; predicted
- Htr2c (5-hydroxytryptamine receptor 2C): listed by NicheNet v1; predicted
- Htr5a (5-hydroxytryptamine receptor 5A): listed by NicheNet v1; predicted
- Igf1r (Insulin-like growth factor 1 receptor): listed by NicheNet v1; predicted
- Il18rap (Interleukin-18 receptor accessory protein): listed by NicheNet v1; predicted
- Itga6 (Integrin alpha-6): listed by NicheNet v1; predicted
- Kdr (Vascular endothelial growth factor receptor 2): listed by NicheNet v1; predicted
- Kiss1r (KiSS-1 receptor): listed by NicheNet v1; predicted
- Klk6: listed by Ding 2016
- Lingo1 (Leucine-rich repeat and immunoglobulin-like domain-containing nogo receptor-interacting protein 1): listed by NicheNet v1; predicted
- Lpar1 (Lysophosphatidic acid receptor 1): listed by NicheNet v1; predicted
- Lpar2 (Lysophosphatidic acid receptor 2): listed by NicheNet v1; predicted
- Lpar4 (Lysophosphatidic acid receptor 4): listed by NicheNet v1; predicted
- Lrp8 (Low-density lipoprotein receptor-related protein 8): listed by CellTalkDB; PMID 16227578
- Mag (Myelin-associated glycoprotein): listed by NicheNet v1; predicted
- Mchr1 (Melanin-concentrating hormone receptor 1): listed by NicheNet v1; predicted
- Mtnr1b (Melatonin receptor type 1B): listed by NicheNet v1; predicted
- Ncam1 (Neural cell adhesion molecule 1): listed by NicheNet v1; predicted
- Nfasc (Neurofascin): listed by NicheNet v1; predicted
- Nmbr (Neuromedin-B receptor): listed by NicheNet v1; predicted
- Nmur1 (Neuromedin-U receptor 1): listed by NicheNet v1; predicted
- Nmur2 (Neuromedin-U receptor 2): listed by NicheNet v1; predicted
- Npbwr1 (Neuropeptides B/W receptor type 1): listed by NicheNet v1; predicted
- Npffr1: listed by NicheNet v1; predicted
- Npffr2 (Neuropeptide FF receptor 2): listed by NicheNet v1; predicted
- Npsr1 (Neuropeptide S receptor): listed by NicheNet v1; predicted
- Npy1r (Neuropeptide Y receptor type 1): listed by NicheNet v1; predicted
- Npy2r (Neuropeptide Y receptor type 2): listed by NicheNet v1; predicted
- Npy4r (Neuropeptide Y receptor type 4): listed by NicheNet v1; predicted
- Npy5r (Neuropeptide Y receptor type 5): listed by NicheNet v1; predicted
- Nrcam (Neuronal cell adhesion molecule): listed by NicheNet v1; predicted
- Ntrk3 (NT-3 growth factor receptor): listed by NicheNet v1; predicted
- Ntsr1 (Neurotensin receptor type 1): listed by NicheNet v1; predicted
- Ntsr2 (Neurotensin receptor type 2): listed by NicheNet v1; predicted
- Oprd1 (Delta-type opioid receptor): listed by NicheNet v1; predicted
- Oprk1 (Kappa-type opioid receptor): listed by NicheNet v1; predicted
- Oprl1 (Nociceptin receptor): listed by NicheNet v1; predicted
- Oprm1 (Mu-type opioid receptor): listed by NicheNet v1; predicted
- Oxtr (Oxytocin receptor): listed by NicheNet v1; predicted
- P2ry14 (P2Y purinoceptor 14): listed by NicheNet v1; predicted
- Pde1a (Dual specificity calcium/calmodulin-dependent 3',5'-cyclic nucleotide phosphodiesterase 1A): listed by NicheNet v1; predicted
- Plxna4 (Plexin-A4): listed by OmniPath ligrecextra; PMID 35922511
- Prokr1 (Prokineticin receptor 1): listed by NicheNet v1; predicted
- Prokr2 (Prokineticin receptor 2): listed by NicheNet v1; predicted
- Ptgdr2 (Prostaglandin D2 receptor 2): listed by NicheNet v1; predicted
- Ptger2 (Prostaglandin E2 receptor EP2 subtype): listed by LIANA mouse consensus
- Qrfpr (Pyroglutamylated RF-amide peptide receptor): listed by NicheNet v1; predicted
- Robo3 (Roundabout homolog 3): listed by NicheNet v1; predicted
- Rpsa (Small ribosomal subunit protein uS2): listed by LIANA mouse consensus
- Rxfp3 (Relaxin-3 receptor 1): listed by NicheNet v1; predicted
- Rxfp4 (Relaxin-3 receptor 2): listed by NicheNet v1; predicted
- Sdc1 (Syndecan-1): listed by NicheNet v1; predicted
- Sorcs1 (VPS10 domain-containing receptor SorCS1): listed by CellTalkDB; PMID 26119586
- Sstr1 (Somatostatin receptor type 1): listed by NicheNet v1; predicted
- Sstr2 (Somatostatin receptor type 2): listed by NicheNet v1; predicted
- Sstr3 (Somatostatin receptor type 3): listed by NicheNet v1; predicted
- Sstr4 (Somatostatin receptor type 4): listed by NicheNet v1; predicted
- Sstr5 (Somatostatin receptor type 5): listed by NicheNet v1; predicted
- Tacr1 (Substance-P receptor): listed by NicheNet v1; predicted
- Tacr2 (Substance-K receptor): listed by NicheNet v1; predicted
- Tacr3 (Neuromedin-K receptor): listed by NicheNet v1; predicted
- Tek (Angiopoietin-1 receptor): listed by NicheNet v1; predicted
- Tgfbr2 (TGF-beta receptor type-2): listed by NicheNet v1; predicted
- Tnfrsf14 (Tumor necrosis factor receptor superfamily member 14): listed by NicheNet v1; predicted
- Trem2+Tyrobp: listed by CellChatDB v2; [this ligand] signalling; cell-cell contact; PMID 27477013
- Trhr (Thyrotropin-releasing hormone receptor): listed by NicheNet v1; predicted
- Uts2r (Urotensin-2 receptor): listed by NicheNet v1; predicted
- Vipr2 (Vasoactive intestinal polypeptide receptor 2): listed by NicheNet v1; predicted
- Xcr1 (Chemokine XC receptor 1): listed by NicheNet v1; predicted

Ligand: App
Protein name: Amyloid-beta precursor protein